Arginine Signaling and Cancer Metabolism
Arginine Signaling and Cancer Metabolism. Chia-Lin Chen, et al. Cancers (Basel). 2021 Jul;13(14):3541. PMC8306961, F2

Arginine-related signaling pathways. Arginine can be transported by solute carriers (SLCs), including lysosomal SLC38A9, to activate the down-stream mTORC1 signaling pathway. In addition, arginine also can bind G-protein coupled receptor, GPRCA6, to activate down-stream RAS/ERK or PI3K pathway to reprogram the general.

Candidate Homo sapiens genes, from OCR of the figure and alias matching: RHEB, SLC38A9, PDK1, GPRC6A
